References for The Basigin (Basigin) Family (TC 8.A.23)
=======================================================

Al-Akhrass, H., J.R.W. Conway, A.S.A. Poulsen, I. Paatero, J. Kaivola, A. Padzik, O.M. Andersen, and J. Ivaska. (2021). A feed-forward loop between SorLA and HER3 determines heregulin response and neratinib resistance. Oncogene 40: 1300-1317.
Amores-Bonet, L., R. Kleene, T. Theis, and M. Schachner. (2022). Interactions between the Polysialylated Neural Cell Adhesion Molecule and the Transient Receptor Potential Canonical Channels 1, 4, and 5 Induce Entry of Ca into Neuron.s. Int J Mol Sci 23:.
An, B., A. Ando, H. Akuta, F. Morishita, and T. Imamura. (2023). Human-biased TMEM25 expression promotes expansion of neural progenitor cells to alter cortical structure in the developing brain. FEBS Lett. [Epub: Ahead of Print]
Anfosso, F., N. Bardin, E. Vivier, F. Sabatier, J. Sampol, and F. Dignat-George. (2001). Outside-in signaling pathway linked to CD146 engagement in human endothelial cells. J. Biol. Chem. 276: 1564-1569.
Bailly, C., X. Thuru, and B. Quesnel. (2021). Soluble Programmed Death Ligand-1 (sPD-L1): A Pool of Circulating Proteins Implicated in Health and Diseases. Cancers (Basel) 13:.
Bartoszewski, S., S. Luschnig, I. Desjeux, J. Grosshans, and C. Nüsslein-Volhard. (2004). Drosophila p24 homologues eclair and baiser are necessary for the activity of the maternally expressed Tkv receptor during early embryogenesis. Mech Dev 121: 1259-1273.
Beesley, P., M. Kraus, and N. Parolaro. (2014). The neuroplastins: multifunctional neuronal adhesion molecules--involvement in behaviour and disease. Adv Neurobiol 8: 61-89.
Ben Mkaddem, S., M. Aloulou, M. Benhamou, and R.C. Monteiro. (2014). Role of FcγRIIIA (CD16) in IVIg-mediated anti-inflammatory function. J Clin Immunol 34Suppl1: S46-50.
Bernstein, H.B., M.C. Plasterer, S.E. Schiff, C.M. Kitchen, S. Kitchen, and J.A. Zack. (2006). CD4 expression on activated NK cells: ligation of CD4 induces cytokine expression and cell migration. J Immunol 177: 3669-3676.
Bi, J., Z. Wu, X. Zhang, T. Zeng, W. Dai, N. Qiu, M. Xu, Y. Qiao, L. Ke, J. Zhao, X. Cao, Q. Lin, X.L. Chen, L. Xie, Z. Ouyang, J. Guo, L. Zheng, C. Ma, S. Guo, K. Chen, W. Mo, G. Fu, T.J. Zhao, and H.R. Wang. (2023). TMEM25 inhibits monomeric EGFR-mediated STAT3 activation in basal state to suppress triple-negative breast cancer progression. Nat Commun 14: 2342.
Biggs O''May, J., L. Vanes, L.L. de Boer, D.A. Lewis, H. Hartweger, S. Kunzelmann, D. Hayward, M. Llorian, R. Köchl, and V.L.J. Tybulewicz. (2025). WNK1-dependent water influx is required for CD4 T cell activation and T cell-dependent antibody responses. Nat Commun 16: 1857.
Boyd-Shiwarski, C.R., D.J. Shiwarski, S.E. Griffiths, R.T. Beacham, L. Norrell, D.E. Morrison, J. Wang, J. Mann, W. Tennant, E.N. Anderson, J. Franks, M. Calderon, K.A. Connolly, M.U. Cheema, C.J. Weaver, L.J. Nkashama, C.C. Weckerly, K.E. Querry, U.B. Pandey, C.J. Donnelly, D. Sun, A.R. Rodan, and A.R. Subramanya. (2022). WNK kinases sense molecular crowding and rescue cell volume via phase separation. Cell 185: 4488-4506.e20.
Burr, M.L., C.E. Sparbier, Y.C. Chan, J.C. Williamson, K. Woods, P.A. Beavis, E.Y.N. Lam, M.A. Henderson, C.C. Bell, S. Stolzenburg, O. Gilan, S. Bloor, T. Noori, D.W. Morgens, M.C. Bassik, P.J. Neeson, A. Behren, P.K. Darcy, S.J. Dawson, I. Voskoboinik, J.A. Trapani, J. Cebon, P.J. Lehner, and M.A. Dawson. (2017). CMTM6 maintains the expression of PD-L1 and regulates anti-tumour immunity. Nature 549: 101-105.
Cai, K., X. Zhang, and X.C. Bai. (2022). Cryo-electron Microscopic Analysis of Single-Pass Transmembrane Receptors. Chem Rev. [Epub: Ahead of Print]
Capdevila-Nortes X., Jeworutzki E., Elorza-Vidal X., Barrallo-Gimeno A., Pusch M. and Estevez R. (2015). Structural determinants of interaction, trafficking and function in the ClC-2/MLC1 subunit GlialCAM involved in leukodystrophy. J Physiol. 593(18):4165-80.
Chang, X., Y.H. Song, T. Xia, Z.X. He, S.B. Zhao, Z.J. Wang, L. Gu, Z.S. Li, C. Xu, S.L. Wang, and Y. Bai. (2023). Macrophage-derived exosomes promote intestinal mucosal barrier dysfunction in inflammatory bowel disease by regulating TMIGD1 via mircroRNA-223. Int Immunopharmacol 121: 110447. [Epub: Ahead of Print]
Chen, D., P.W. Li, B.A. Goldstein, W. Cai, E.L. Thomas, F. Chen, A.E. Hubbard, S. Melov, and P. Kapahi. (2013). Germline signaling mediates the synergistically prolonged longevity produced by double mutations in daf-2 and rsks-1 in C. elegans. Cell Rep 5: 1600-1610.
Cho, H.J., J. Yu, C. Xie, P. Rudrabhatla, X. Chen, J. Wu, L. Parisiadou, G. Liu, L. Sun, B. Ma, J. Ding, Z. Liu, and H. Cai. (2014). Leucine-rich repeat kinase 2 regulates Sec16A at ER exit sites to allow ER-Golgi export. EMBO. J. 33: 2314-2331.
Cohen, C.J., J.T. Shieh, R.J. Pickles, T. Okegawa, J.T. Hsieh, and J.M. Bergelson. (2001). The coxsackievirus and adenovirus receptor is a transmembrane component of the tight junction. Proc. Natl. Acad. Sci. USA 98: 15191-15196.
Crise, B., L. Buonocore, and J.K. Rose. (1990). CD4 is retained in the endoplasmic reticulum by the human immunodeficiency virus type 1 glycoprotein precursor. J. Virol. 64: 5585-5593.
Dascalu, A.E., C. Furman, I. Landrieu, F.X. Cantrelle, J. Mortelecque, G. Grolaux, P. Gillery, F. Tessier, E. Lipka, M. Billamboz, E. Boulanger, and A. Ghinet. (2024). Development of Receptor for Advanced Glycation End Products (RAGE) ligands through target directed dynamic combinatorial chemistry: a novel class of possible antagonists. Chemistry 30: e202303255.
Dietrich, J., M. Cella, M. Seiffert, H.J. Bühring, and M. Colonna. (2000). Cutting edge: signal-regulatory protein beta 1 is a DAP12-associated activating receptor expressed in myeloid cells. J Immunol 164: 9-12.
Doyle, C. and J.L. Strominger. (2006). Interaction between CD4 and class II MHC molecules mediates cell adhesion. Nature 330: 256-259.
Egawa, M., E. Schmücker, C. Grimm, T. Gudermann, and V. Chubanov. (2024). Expression Profiling Identified TRPM7 and HER2 as Potential Targets for the Combined Treatment of Cancer Cells. Cells 13:.
Erber, R., U. Eichelsbacher, V. Powajbo, T. Korn, V. Djonov, J. Lin, H.P. Hammes, R. Grobholz, A. Ullrich, and P. Vajkoczy. (2006). EphB4 controls blood vascular morphogenesis during postnatal angiogenesis. EMBO. J. 25: 628-641.
Fang, F., L.F. Lue, S. Yan, H. Xu, J.S. Luddy, D. Chen, D.G. Walker, D.M. Stern, S. Yan, A.M. Schmidt, J.X. Chen, and S.S. Yan. (2010). RAGE-dependent signaling in microglia contributes to neuroinflammation, Abeta accumulation, and impaired learning/memory in a mouse model of Alzheimer''s disease. FASEB J. 24: 1043-1055.
Ferrara, C., S. Grau, C. Jäger, P. Sondermann, P. Brünker, I. Waldhauer, M. Hennig, A. Ruf, A.C. Rufer, M. Stihle, P. Umaña, and J. Benz. (2011). Unique carbohydrate-carbohydrate interactions are required for high affinity binding between FcgammaRIII and antibodies lacking core fucose. Proc. Natl. Acad. Sci. USA 108: 12669-12674.
Fierro-González, J.C., M. González-Barrios, A. Miranda-Vizuete, and P. Swoboda. (2011). The thioredoxin TRX-1 regulates adult lifespan extension induced by dietary restriction in Caenorhabditis elegans. Biochem. Biophys. Res. Commun. 406: 478-482.
Freeman, G.J., A.J. Long, Y. Iwai, K. Bourque, T. Chernova, H. Nishimura, L.J. Fitz, N. Malenkovich, T. Okazaki, M.C. Byrne, H.F. Horton, L. Fouser, L. Carter, V. Ling, M.R. Bowman, B.M. Carreno, M. Collins, C.R. Wood, and T. Honjo. (2000). Engagement of the PD-1 immunoinhibitory receptor by a novel B7 family member leads to negative regulation of lymphocyte activation. J Exp Med 192: 1027-1034.
Fukusumi, Y., H. Yasuda, Y. Zhang, and H. Kawachi. (2021). Nephrin-Ephrin-B1-Na/H Exchanger Regulatory Factor 2-Ezrin-Actin Axis Is Critical in Podocyte Injury. Am J Pathol 191: 1209-1226.
Gallolu Kankanamalage, S., A.Y. Lee, C. Wichaidit, A. Lorente-Rodriguez, A.M. Shah, S. Stippec, A.W. Whitehurst, and M.H. Cobb. (2016). Multistep regulation of autophagy by WNK1. Proc. Natl. Acad. Sci. USA 113: 14342-14347.
Gao, Y., D. Zhang, F. Wang, D. Zhang, P. Li, and K. Wang. (2022). BRAF V600E protect from cell death via inhibition of the mitochondrial permeability transition in papillary and anaplastic thyroid cancers. J Cell Mol Med 26: 4048-4060.
Geiger, J.A., L. Carvalho, I. Campos, A.C. Santos, and A. Jacinto. (2011). Hole-in-one mutant phenotypes link EGFR/ERK signaling to epithelial tissue repair in Drosophila. PLoS One 6: e28349.
Giepmans, B.N. (2006). Role of connexin43-interacting proteins at gap junctions. Adv Cardiol 42: 41-56.
Gómez-Suaga, P., B. Luzón-Toro, D. Churamani, L. Zhang, D. Bloor-Young, S. Patel, P.G. Woodman, G.C. Churchill, and S. Hilfiker. (2012). Leucine-rich repeat kinase 2 regulates autophagy through a calcium-dependent pathway involving NAADP. Hum Mol Genet 21: 511-525.
González-Cabrero, J., C.J. Wise, Y. Latchman, G.J. Freeman, A.H. Sharpe, and H. Reiser. (1999). CD48-deficient mice have a pronounced defect in CD4(+) T cell activation. Proc. Natl. Acad. Sci. USA 96: 1019-1023.
Griewank, K., C. Borowski, S. Rietdijk, N. Wang, A. Julien, D.G. Wei, A.A. Mamchak, C. Terhorst, and A. Bendelac. (2007). Homotypic interactions mediated by Slamf1 and Slamf6 receptors control NKT cell lineage development. Immunity 27: 751-762.
Griffin, J.H., J. Leung, R.J. Bruner, M.A. Caligiuri, and R. Briesewitz. (2003). Discovery of a fusion kinase in EOL-1 cells and idiopathic hypereosinophilic syndrome. Proc. Natl. Acad. Sci. USA 100: 7830-7835.
Guo, L., D.R. Bertola, A. Takanohashi, A. Saito, Y. Segawa, T. Yokota, S. Ishibashi, Y. Nishida, G.L. Yamamoto, J.F.D.S. Franco, R.S. Honjo, C.A. Kim, C.M. Musso, M. Timmons, A. Pizzino, R.J. Taft, B. Lajoie, M.A. Knight, K.H. Fischbeck, A.B. Singleton, C.R. Ferreira, Z. Wang, L. Yan, J.Y. Garbern, P.O. Simsek-Kiper, H. Ohashi, P.G. Robey, A. Boyde, N. Matsumoto, N. Miyake, J. Spranger, R. Schiffmann, A. Vanderver, G. Nishimura, M.R.D.S. Passos-Bueno, C. Simons, K. Ishikawa, and S. Ikegawa. (2019). Bi-allelic CSF1R Mutations Cause Skeletal Dysplasia of Dysosteosclerosis-Pyle Disease Spectrum and Degenerative Encephalopathy with Brain Malformation. Am J Hum Genet 104: 925-935.
Haenzi, B. and L.D. Moon. (2017). The Function of FGFR1 Signalling in the Spinal Cord: Therapeutic Approaches Using FGFR1 Ligands after Spinal Cord Injury. Neural Plast 2017: 2740768.
Halestrap, A.P. (2012). The monocarboxylate transporter family--Structure and functional characterization. IUBMB Life 64: 1-9.
Halestrap, A.P. (2013). The SLC16 gene family - structure, role and regulation in health and disease. Mol Aspects Med 34: 337-349.
Haniu, M., J. Talvenheimo, J. Le, V. Katta, A. Welcher, and M.F. Rohde. (1995). Extracellular domain of neurotrophin receptor trkB: disulfide structure, N-glycosylation sites, and ligand binding. Arch Biochem Biophys 322: 256-264.
Hayashi, A., H. Ohnishi, H. Okazawa, S. Nakazawa, H. Ikeda, S. Motegi, N. Aoki, S. Kimura, M. Mikuni, and T. Matozaki. (2004). Positive regulation of phagocytosis by SIRPbeta and its signaling mechanism in macrophages. J. Biol. Chem. 279: 29450-29460.
Hayashi, T., T. Takahashi, S. Motoya, T. Ishida, F. Itoh, M. Adachi, Y. Hinoda, and K. Imai. (2001). MUC1 mucin core protein binds to the domain 1 of ICAM-1. Digestion 63Suppl1: 87-92.
Higuchi, K. (2024). [Analysis of Endogenous Metabolite Transporters for the Development of Novel Pharmaceutical Therapies and Drug Targets]. Yakugaku Zasshi 144: 1051-1054.
Hoorn, E.J. and J.H.F. de Baaij. (2022). Chloride-sensitive signaling turns the potassium switch on. Kidney Int 102: 956-958.
Hu, M.C., M. Shi, and O.W. Moe. (2018). Role of αKlotho and FGF23 in regulation of type II Na-dependent phosphate co-transporters. Pflugers Arch. [Epub: Ahead of Print]
Huang, Y.A., B. Zhou, M. Wernig, and T.C. Südhof. (2017). ApoE2, ApoE3, and ApoE4 Differentially Stimulate APP Transcription and Aβ Secretion. Cell 168: 427-441.e21.
Ieguchi, K., M. Fujita, Z. Ma, P. Davari, Y. Taniguchi, K. Sekiguchi, B. Wang, Y.K. Takada, and Y. Takada. (2010). Direct binding of the EGF-like domain of neuregulin-1 to integrins ({alpha}v{beta}3 and {alpha}6{beta}4) is involved in neuregulin-1/ErbB signaling. J. Biol. Chem. 285: 31388-31398.
Ifie, E., M.A. Russell, S. Dhayal, P. Leete, G. Sebastiani, L. Nigi, F. Dotta, V. Marjomäki, D.L. Eizirik, N.G. Morgan, and S.J. Richardson. (2018). Unexpected subcellular distribution of a specific isoform of the Coxsackie and adenovirus receptor, CAR-SIV, in human pancreatic beta cells. Diabetologia. [Epub: Ahead of Print]
Irmer, B., J. Efing, L.E. Reitnauer, A. Angenendt, S. Heinrichs, A. Schubert, M. Schulz, C. Binder, J. Tio, U. Hansen, C. Geyer, M. Gerwing, A. Bleckmann, and K. Menck. (2023). Extracellular vesicle-associated tyrosine kinase-like orphan receptors ROR1 and ROR2 promote breast cancer progression. Cell Commun Signal 21: 171.
Jiang, H., X. Zhang, Y. Wu, B. Zhang, J. Wei, J. Li, Y. Huang, L. Chen, and X. He. (2022). Bioinformatics identification and validation of biomarkers and infiltrating immune cells in endometriosis. Front Immunol 13: 944683.
Jin, Q., H. Chen, A. Luo, F. Ding, and Z. Liu. (2011). S100A14 stimulates cell proliferation and induces cell apoptosis at different concentrations via receptor for advanced glycation end products (RAGE). PLoS One 6: e19375.
Johnson, J.P., U. Rothbächer, and C. Sers. (1993). The progression associated antigen MUC18: a unique member of the immunoglobulin supergene family. Melanoma Res 3: 337-340.
Kamakura, S., J. Hayase, A. Kohda, Y. Iwakiri, K. Chishiki, T. Izaki, and H. Sumimoto. (2024). TMEM25 is a Par3-binding protein that attenuates claudin assembly during tight junction development. EMBO Rep 25: 144-167.
Kanekura, T. (2023). CD147/Basigin Is Involved in the Development of Malignant Tumors and T-Cell-Mediated Immunological Disorders via Regulation of Glycolysis. Int J Mol Sci 24:.
Kazlauskas, A., D.L. Durden, and J.A. Cooper. (1991). Functions of the major tyrosine phosphorylation site of the PDGF receptor beta subunit. Cell Regul 2: 413-425.
Kelly, J.D., B.A. Haldeman, F.J. Grant, M.J. Murray, R.A. Seifert, D.F. Bowen-Pope, J.A. Cooper, and A. Kazlauskas. (1991). Platelet-derived growth factor (PDGF) stimulates PDGF receptor subunit dimerization and intersubunit trans-phosphorylation. J. Biol. Chem. 266: 8987-8992.
Kendrick, A.A., J. Schafer, M. Dzieciatkowska, T. Nemkov, A.D. Alessandro, D. Neelakantan, H.L. Ford, C.G. Pearson, C.D. Weekes, K.C. Hansen, and E.Z. Eisenmesser. (2016). CD147: a small molecule transporter ancillary protein at the crossroad of multiple hallmarks of cancer and metabolic reprogramming. Oncotarget. [Epub: Ahead of Print]
King, N.R., C. Martins Freire, J. Touhami, M. Sitbon, A.M. Toye, and T.J. Satchwell. (2024). Basigin mediation of Plasmodium falciparum red blood cell invasion does not require its transmembrane domain or interaction with monocarboxylate transporter 1. PLoS Pathog 20: e1011989. [Epub: Ahead of Print]
Köpnick, A.L., A. Jansen, K. Geistlinger, N.H. Epalle, and E. Beitz. (2021). Basigin drives intracellular accumulation of l-lactate by harvesting protons and substrate anions. PLoS One 16: e0249110.
Koppel, N., M.B. Friese, H.L. Cardasis, T.A. Neubert, and S.J. Burden. (2019). Vezatin is required for the maturation of the neuromuscular synapse. Mol. Biol. Cell 30: 2571-2583.
Koster, A.K., O. Yarishkin, A.E. Dubin, J.M. Kefauver, R.A. Pak, B.F. Cravatt, and A. Patapoutian. (2024). Chemical mapping of the surface interactome of PIEZO1 identifies CADM1 as a modulator of channel inactivation. Proc. Natl. Acad. Sci. USA 121: e2415934121.
Lehman, S.L., G.J. Cerniglia, G.J. Johannes, J. Ye, S. Ryeom, and C. Koumenis. (2015). Translational Upregulation of an Individual p21Cip1 Transcript Variant by GCN2 Regulates Cell Proliferation and Survival under Nutrient Stress. PLoS Genet 11: e1005212.
Li, H., L. Yang, Y. Sun, Y. Zhang, J. Chai, B. Liu, and Y. Ye. (2021). Silencing of CD147 inhibits hepatic stellate cells activation related to suppressing aerobic glycolysis via hedgehog signaling. Cytotechnology 73: 233-242.
Li, K., Q. Li, S.T. Bashir, B.M. Bany, and R.A. Nowak. (2021). Loss of Basigin expression in uterine cells leads to subfertility in female mice. Biol Reprod. [Epub: Ahead of Print]
Li, Y., J. Zhang, Y. Cai, H. Liu, W. Yang, Y. Xu, and M. Huang. (2023). VSTM2L contributes to anoikis resistance and acts as a novel biomarker for metastasis and clinical outcome in ovarian cancer. Biochem. Biophys. Res. Commun. 658: 107-115.
Liang, Y., R. Ormazabal-Toledo, S. Yao, Y.S. Shi, R. Herrera-Molina, D. Montag, and X. Lin. (2024). Deafness causing neuroplastin missense variants fail to promote plasma membrane Ca-ATPase levels and Ca transient regulation in brain neurons. J. Biol. Chem. 300: 107474.
Lin, X., M.G.K. Brunk, P. Yuanxiang, A.W. Curran, E. Zhang, F. Stöber, J. Goldschmidt, E.D. Gundelfinger, M. Vollmer, M.F.K. Happel, R. Herrera-Molina, and D. Montag. (2021). Neuroplastin expression is essential for hearing and hair cell PMCA expression. Brain Struct Funct 226: 1533-1551.
Lindwasser, O.W., R. Chaudhuri, and J.S. Bonifacino. (2007). Mechanisms of CD4 downregulation by the Nef and Vpu proteins of primate immunodeficiency viruses. Curr Mol Med 7: 171-184.
Loers, G., R. Kleene, V. Granato, U. Bork, and M. Schachner. (2023). Interaction of L1CAM with LC3 Is Required for L1-Dependent Neurite Outgrowth and Neuron.al Survival. Int J Mol Sci 24:.
Luo, Z., W. Zeng, W. Tang, T. Long, J. Zhang, X. Xie, Y. Kuang, M. Chen, J. Su, and X. Chen. (2014). CD147 interacts with NDUFS6 in regulating mitochondrial complex I activity and the mitochondrial apoptotic pathway in human malignant melanoma cells. Curr Mol Med 14: 1252-1264.
Lusso, P., P. Secchiero, R.W. Crowley, A. Garzino-Demo, Z.N. Berneman, and R.C. Gallo. (1994). CD4 is a critical component of the receptor for human herpesvirus 7: interference with human immunodeficiency virus. Proc. Natl. Acad. Sci. USA 91: 3872-3876.
Lv, J., W. Ge, Z. Ding, J. Zeng, W. Wang, H. Duan, Y. Zhang, X. Zhao, and J. Hu. (2022). Regulatory role of dihydrotestosterone on BMP-6 receptors in granular cells of sheep antral follicles. Gene 810: 146066.
Martin, T.M., S.J. Burke, C.H. Wasserfall, and J.J. Collier. (2023). Islet β-cells and intercellular adhesion molecule-1 (ICAM-1): Integrating immune responses that influence autoimmunity and graft rejection. Autoimmun Rev 22: 103414. [Epub: Ahead of Print]
Martin-Almedina, S., I. Martinez-Corral, R. Holdhus, A. Vicente, E. Fotiou, S. Lin, K. Petersen, M.A. Simpson, A. Hoischen, C. Gilissen, H. Jeffery, G. Atton, C. Karapouliou, G. Brice, K. Gordon, J.W. Wiseman, M. Wedin, S.G. Rockson, S. Jeffery, P.S. Mortimer, M.P. Snyder, S. Berland, S. Mansour, T. Makinen, and P. Ostergaard. (2016). EPHB4 kinase-inactivating mutations cause autosomal dominant lymphatic-related hydrops fetalis. J Clin Invest 126: 3080-3088.
Martinez, B.A., P. Reis Rodrigues, R.M. Nuñez Medina, P. Mondal, N.J. Harrison, M.A. Lone, A. Webster, A.U. Gurkar, B. Grill, and M.S. Gill. (2020). An alternatively spliced, non-signaling insulin receptor modulates insulin sensitivity via insulin peptide sequestration in. Elife 9:.
Matthias, L.J., P.T. Yam, X.M. Jiang, N. Vandegraaff, P. Li, P. Poumbourios, N. Donoghue, and P.J. Hogg. (2002). Disulfide exchange in domain 2 of CD4 is required for entry of HIV-1. Nat Immunol 3: 727-732.
Mezzadra, R., C. Sun, L.T. Jae, R. Gomez-Eerland, E. de Vries, W. Wu, M.E.W. Logtenberg, M. Slagter, E.A. Rozeman, I. Hofland, A. Broeks, H.M. Horlings, L.F.A. Wessels, C.U. Blank, Y. Xiao, A.J.R. Heck, J. Borst, T.R. Brummelkamp, and T.N.M. Schumacher. (2017). Identification of CMTM6 and CMTM4 as PD-L1 protein regulators. Nature 549: 106-110.
Mizushima, T., H. Yagi, E. Takemoto, M. Shibata-Koyama, Y. Isoda, S. Iida, K. Masuda, M. Satoh, and K. Kato. (2011). Structural basis for improved efficacy of therapeutic antibodies on defucosylation of their Fc glycans. Genes Cells 16: 1071-1080.
Moreau, F., N.S. Kirk, F. Zhang, V. Gelfanov, E.O. List, M. Chrudinová, H. Venugopal, M.C. Lawrence, V. Jimenez, F. Bosch, J.J. Kopchick, R.D. DiMarchi, E. Altindis, and C. Ronald Kahn. (2022). Interaction of a viral insulin-like peptide with the IGF-1 receptor produces a natural antagonist. Nat Commun 13: 6700.
Mu, L., Y. Wang, Y. Hu, C. Shi, B.A. Alman, C. Zhang, and J. She. (2022). The Role of TMIGD1 as a Tumor Suppressor in Colorectal Cancer. Genet Test Mol Biomarkers 26: 174-183.
Mulukala, S.K.N., S.S. Irukuvajjula, K. Kumar, K. Garai, P. Venkatesu, R. Vadrevu, and A.K. Pasupulati. (2020). Structural features and oligomeric nature of human podocin domain. Biochem Biophys Rep 23: 100774.
Muramatsu, T. (2016). Basigin (CD147), a multifunctional transmembrane glycoprotein with various binding partners. J Biochem 159: 481-490.
Negi, Y. and K. Kumar. (2025). OsWNK9 regulates the expression of key transcription factors, phytohormonal, and transporters genes to improve salinity stress tolerance in rice. Sci Rep 15: 30930.
Niu, G.J., S. Wang, J.D. Xu, M.C. Yang, J.J. Sun, Z.H. He, X.F. Zhao, and J.X. Wang. (2019). The polymeric immunoglobulin receptor-like protein from Marsupenaeus japonicus is a receptor for white spot syndrome virus infection. PLoS Pathog 15: e1007558.
Nyalali, A.M.K., A.U. Leonard, Y. Xu, H. Li, J. Zhou, X. Zhang, T.K. Rugambwa, X. Shi, and F. Li. (2023). CD147: an integral and potential molecule to abrogate hallmarks of cancer. Front Oncol 13: 1238051.
Ovens, M.J., C. Manoharan, M.C. Wilson, C.M. Murray, and A.P. Halestrap. (2010). The inhibition of monocarboxylate transporter 2 (MCT2) by AR-C155858 is modulated by the associated ancillary protein. Biochem. J. 431: 217-225.
Park, E.S., S.M. Jeon, H. Weon, H.J. Cho, and D.H. Youn. (2017). Activated leukocyte cell adhesion molecule is involved in excitatory synaptic transmission and plasticity in the rat spinal dorsal horn. Neurosci Lett 656: 9-14.
Park, H., F.G. Adsit, and J.C. Boyington. (2010). The 1.5 Å crystal structure of human receptor for advanced glycation endproducts (RAGE) ectodomains reveals unique features determining ligand binding. J. Biol. Chem. 285: 40762-40770.
Pu, X., L. Li, Z. Chen, A. Gong, J. Lei, L. Zhang, and H.I. Tsai. (2023). PERK/ATF3-Reduced ER Stress on high potassium environment in the suppression of tumor ferroptosis. J Cancer 14: 1336-1349.
Ramirez, R., A. Martin-Malo, and P. Aljama. (2007). Inflammation and hemodiafiltration. Contrib Nephrol 158: 210-215.
Raphael, I., R.R. Joern, and T.G. Forsthuber. (2020). Memory CD4 T Cells in Immunity and Autoimmune Diseases. Cells 9:.
Rathjen, F.G. (2020). The CAR group of Ig cell adhesion proteins-Regulators of gap junctions? Bioessays 42: e2000031.
Richardson, C., K. Sakamoto, P. de los Heros, M. Deak, D.G. Campbell, A.R. Prescott, and D.R. Alessi. (2011). Regulation of the NKCC2 ion cotransporter by SPAK-OSR1-dependent and -independent pathways. J Cell Sci 124: 789-800.
Rinehart, J., Y.D. Maksimova, J.E. Tanis, K.L. Stone, C.A. Hodson, J. Zhang, M. Risinger, W. Pan, D. Wu, C.M. Colangelo, B. Forbush, C.H. Joiner, E.E. Gulcicek, P.G. Gallagher, and R.P. Lifton. (2009). Sites of regulated phosphorylation that control K-Cl cotransporter activity. Cell 138: 525-536.
Runkle, K.B., A. Kharbanda, E. Stypulkowski, X.J. Cao, W. Wang, B.A. Garcia, and E.S. Witze. (2016). Inhibition of DHHC20-Mediated EGFR Palmitoylation Creates a Dependence on EGFR Signaling. Mol. Cell 62: 385-396.
Rupar, K., M.S. Isidor, L. Argemi-Muntadas, M. Agueda-Oyarzabal, K. Plucińska, E.L. Brown, M. Mattanovich, S. Bossi, M. Tozzi, D. Tandio, P.S.S. Petersen, T.I. Henriksen, K. Trošt, J.B. Hansen, Z. Gerhart-Hines, S. Nielsen, T. Moritz, and B. Emanuelli. (2023). Full activation of thermogenesis in brown adipocytes requires Basigin action. FEBS J. 290: 2673-2691.
Schäfer, M.K., Y.C. Nam, A. Moumen, L. Keglowich, E. Bouché, M. Küffner, H.H. Bock, F.G. Rathjen, C. Raoul, and M. Frotscher. (2010). L1 syndrome mutations impair neuronal L1 function at different levels by divergent mechanisms. Neurobiol Dis 40: 222-237.
Sharma, D., M.M. Balamurali, K. Chakraborty, S. Kumaran, S. Jeganathan, U. Rashid, P. Ingallinella, and R. Varadarajan. (2005). Protein minimization of the gp120 binding region of human CD4. Biochemistry 44: 16192-16202.
Sippel, C.J., F.J. Suchy, M. Ananthanarayanan, and D.H. Perlmutter. (1993). The rat liver ecto-ATPase is also a canalicular bile acid transport protein. J. Biol. Chem. 268: 2083-2091.
Sippel, C.J., M.J. McCollum, and D.H. Perlmutter. (1994). Bile acid transport by the rat liver canalicular bile acid transport/ecto-ATPase protein is dependent on ATP but not on its own ecto-ATPase activity. J. Biol. Chem. 269: 2820-2826.
Slack, J.L., K. Schooley, T.P. Bonnert, J.L. Mitcham, E.E. Qwarnstrom, J.E. Sims, and S.K. Dower. (2000). Identification of two major sites in the type I interleukin-1 receptor cytoplasmic region responsible for coupling to pro-inflammatory signaling pathways. J. Biol. Chem. 275: 4670-4678.
Smith, E.R., S.G. Holt, and T.D. Hewitson. (2017). FGF23 activates injury-primed renal fibroblasts via FGFR4-dependent signalling and enhancement of TGF-β autoinduction. Int J Biochem. Cell Biol. 92: 63-78.
Son, S.M., J. Yun, D.W. Kim, Y.S. Jung, S.B. Han, Y.H. Lee, H.S. Han, C.G. Woo, H.C. Lee, and O.J. Lee. (2023). MicroRNA 29a therapy for CEACAM6-expressing lung adenocarcinoma. BMC Cancer 23: 843.
Steinberg, F., S.D. Gerber, T. Rieckmann, and B. Trueb. (2010). Rapid fusion and syncytium formation of heterologous cells upon expression of the FGFRL1 receptor. J. Biol. Chem. 285: 37704-37715.
Stogmann, E., E. Reinthaler, S. Eltawil, M.A. El Etribi, M. Hemeda, N. El Nahhas, A.M. Gaber, A. Fouad, S. Edris, A. Benet-Pages, S.H. Eck, E. Pataraia, D. Mei, A. Brice, S. Lesage, R. Guerrini, F. Zimprich, T.M. Strom, and A. Zimprich. (2013). Autosomal recessive cortical myoclonic tremor and epilepsy: association with a mutation in the potassium channel associated gene CNTN2. Brain 136: 1155-1160.
Suchy, F.J., C.J. Sippel, and M. Ananthanarayanan. (1997). Bile acid transport across the hepatocyte canalicular membrane. FASEB J. 11: 199-205.
Suzuki, J., E. Imanishi, and S. Nagata. (2016). Xkr8 phospholipid scrambling complex in apoptotic phosphatidylserine exposure. Proc. Natl. Acad. Sci. USA 113: 9509-9514.
Tan-Sindhunata, M.B., I.B. Mathijssen, M. Smit, F. Baas, J.I. de Vries, J.P. van der Voorn, I. Kluijt, M.A. Hagen, E.W. Blom, E. Sistermans, H. Meijers-Heijboer, Q. Waisfisz, M.M. Weiss, and A.J. Groffen. (2015). Identification of a Dutch founder mutation in MUSK causing fetal akinesia deformation sequence. Eur J Hum Genet 23: 1151-1157.
Thüring, E.M., C. Hartmann, Y.A. Schwietzer, and K. Ebnet. (2023). TMIGD1: Emerging functions of a tumor supressor and adhesion receptor. Oncogene 42: 1777-1785.
Tiku, V., C. Jain, Y. Raz, S. Nakamura, B. Heestand, W. Liu, M. Späth, H.E.D. Suchiman, R.U. Müller, P.E. Slagboom, L. Partridge, and A. Antebi. (2017). Small nucleoli are a cellular hallmark of longevity. Nat Commun 8: 16083.
Togni, M., J. Lindquist, A. Gerber, U. Kölsch, A. Hamm-Baarke, S. Kliche, and B. Schraven. (2004). The role of adaptor proteins in lymphocyte activation. Mol Immunol 41: 615-630.
van Buul, J.D., M.J. Allingham, T. Samson, J. Meller, E. Boulter, R. García-Mata, and K. Burridge. (2007). RhoG regulates endothelial apical cup assembly downstream from ICAM1 engagement and is involved in leukocyte trans-endothelial migration. J. Cell Biol. 178: 1279-1293.
van Schaik, J.E., B. van der Vegt, L. Slagter-Menkema, B.F.A.M. van der Laan, M.J.H. Witjes, S.F. Oosting, R.S.N. Fehrmann, and B.E.C. Plaat. (2024). Identification of new head and neck squamous cell carcinoma molecular imaging targets. Oral Oncol 151: 106736.
Vanlandewijck, M., T. Lebouvier, M. Andaloussi Mäe, K. Nahar, S. Hornemann, D. Kenkel, S.I. Cunha, J. Lennartsson, A. Boss, C.H. Heldin, A. Keller, and C. Betsholtz. (2015). Functional Characterization of Germline Mutations in PDGFB and PDGFRB in Primary Familial Brain Calcification. PLoS One 10: e0143407.
Vit, O., P. Talacko, Z. Musil, I. Hartmann, K. Pacak, and J. Petrak. (2023). Identification of potential molecular targets for the treatment of cluster 1 human pheochromocytoma and paraganglioma via comprehensive proteomic characterization. Clin Proteomics 20: 39.
Vogel, B.E., J.M. Muriel, C. Dong, and X. Xu. (2006). Hemicentins: what have we learned from worms? Cell Res 16: 872-878.
Wang, L., M. Astone, S.K. Alam, Z. Zhu, W. Pei, D.A. Frank, S.M. Burgess, and L.H. Hoeppner. (2020). Suppressing STAT3 activity protects the endothelial barrier from VEGF-mediated vascular permeability. bioRxiv.
Wang, X., J. Zhang, B. Hu, and F. Qian. (2022). High Expression of CSF-1R Predicts Poor Prognosis and CSF-1R Tumor-Associated Macrophages Inhibit Anti-Tumor Immunity in Colon Adenocarcinoma. Front Oncol 12: 850767.
Wei, R., A. Sugiyama, Y. Sato, M. Nozumi, H. Nishino, M. Takahashi, T. Saito, K. Ando, M. Fukuda, M. Tomomura, M. Igarashi, and S.I. Hisanaga. (2020). Isoform-dependent subcellular localization of LMTK1A and LMTK1B and their roles in axon outgrowth and spine formation. J Biochem 168: 23-32.
Wei, S., S. Nandi, V. Chitu, Y.G. Yeung, W. Yu, M. Huang, L.T. Williams, H. Lin, and E.R. Stanley. (2010). Functional overlap but differential expression of CSF-1 and IL-34 in their CSF-1 receptor-mediated regulation of myeloid cells. J Leukoc Biol 88: 495-505.
Wilson, M.C., D. Meredith, J.E. Fox, C. Manoharan, A.J. Davies, and A.P. Halestrap. (2005). Basigin (CD147) is the target for organomercurial inhibition of monocarboxylate transporter isoforms 1 and 4: the ancillary protein for the insensitive MCT2 is EMBIGIN (gp70). J. Biol. Chem. 280: 27213-27221.
Wong, B.S., E.L. Dunnington, R. Wu, J.I. Kim, K. Hu, T.H. Ro, and D. Fu. (2024). Facilitated Transport of EGFR Inhibitors Plays an Important Role in Their Cellular Uptake. Anal Chem 96: 1547-1555.
Xie, S., C. Xu, C. Wu, Y. Lou, J. Duan, R. Sang, Z. Lou, J. Hou, W. Ge, Y. Xi, and X. Yang. (2023). Co-dependent regulation of p-BRAF and potassium channel KCNMA1 levels drives glioma progression. Cell Mol Life Sci 80: 61.
Xu, B., M. Zhang, B. Zhang, W. Chi, X. Ma, W. Zhang, M. Dong, L. Sheng, Y. Zhang, W. Jiao, Y. Shan, W. Chang, P. Wang, S. Wen, D. Pei, L. Chen, X. Zhang, H. Yan, and S. Ye. (2022). Embigin facilitates monocarboxylate transporter 1 localization to the plasma membrane and transition to a decoupling state. Cell Rep 40: 111343.
Xue, J., V. Rai, D. Singer, S. Chabierski, J. Xie, S. Reverdatto, D.S. Burz, A.M. Schmidt, R. Hoffmann, and A. Shekhtman. (2011). Advanced glycation end product recognition by the receptor for AGEs. Structure 19: 722-732.
Yang, J., X. Lu, J.L. Hao, L. Li, Y.T. Ruan, X.N. An, Q.L. Huang, X.M. Dong, and P. Gao. (2025). VSTM2L protects prostate cancer cells against ferroptosis via inhibiting VDAC1 oligomerization and maintaining mitochondria homeostasis. Nat Commun 16: 1160.
Yeo, G.S., C.C. Connie Hung, J. Rochford, J. Keogh, J. Gray, S. Sivaramakrishnan, S. O'Rahilly, and I.S. Farooqi. (2004). A de novo mutation affecting human TrkB associated with severe obesity and developmental delay. Nat Neurosci 7: 1187-1189.
You, K., L. Wang, C.H. Chou, K. Liu, T. Nakata, A. Jaiswal, J. Yao, A. Lefkovith, A. Omar, J.G. Perrigoue, J.E. Towne, A. Regev, D.B. Graham, and R.J. Xavier. (2021). QRICH1 dictates the outcome of ER stress through transcriptional control of proteostasis. Science 371:.
Yu, X., W. Li, H. Liu, X. Wang, C. Coarfa, C. Cheng, X. Yu, Z. Zeng, Y. Cao, K.H. Young, and Y. Li. (2023). PD-L1 translocation to the plasma membrane enables tumor immune evasion through MIB2 ubiquitination. J Clin Invest 133:.
Yuguchi, T., B.N. Kanoi, H. Nagaoka, T. Miura, D. Ito, H. Takeda, T. Tsuboi, E. Takashima, and H. Otsuki. (2021). Erythrocyte Binding Like Protein Interacts With Basigin, an Erythrocyte Surface Protein. Front Cell Infect Microbiol 11: 656620.
Zhang, H., X. Tian, X. Lu, D. Xu, Y. Guo, Z. Dong, Y. Li, Y. Ma, C. Chen, Y. Yang, M. Yang, Y. Yang, F. Liu, R. Zhou, M. He, F. Xiao, and X. Wang. (2019). TMEM25 modulates neuronal excitability and NMDA receptor subunit NR2B degradation. J Clin Invest 129: 3864-3876.
Zhang, L. and L. Xu. (2023). Fgf2 and Ptpn11 play a role in cerebral injury caused by sevoflurane anesthesia. Medicine (Baltimore) 102: e36108.
Zhen, A., S.R. Krutzik, B.R. Levin, S. Kasparian, J.A. Zack, and S.G. Kitchen. (2014). CD4 ligation on human blood monocytes triggers macrophage differentiation and enhances HIV infection. J. Virol. 88: 9934-9946.
Zhou, L., L. Zhu, X. Wu, S. Hu, S. Zhang, M. Ning, J. Yu, and M. Chen. (2023). Decreased TMIGD1 aggravates colitis and intestinal barrier dysfunction via the BANF1-NF-κB pathway in Crohn''s disease. BMC Med 21: 287.